(15S)-hydroperoxy-(8Z,11Z,13E)-eicosatrienoate (cpd38582) in ModelSEED biochemistry

formula C20H33O4, charge -1; SMILES CCCCC[C@@H](/C=C/C=C\C/C=C\CCCCCCC(=O)[O-])OO; InChIKey IUXBNSNRPLXHER-OAHXIXLCSA-M

Synonyms: (15S)-hydroperoxy-(8Z,11Z,13E)-icosatrienoate; (8Z,11Z,13E,15S)-15-hydroperoxyicosa-8,11,13-trienoate; (8Z,11Z,13E,15S)-15-hydroperoxyicosatrienoate; 15(S)-HpETrE; 15-hydroeroxy-(8Z,11Z,13E)-eicosatrienoate; 15-hydroeroxy-cis,cis,trans-8,11,13-eicosatrienoate; 15-hydroeroxyeicosatrienoate; 15S-hydroeroxy-8Z,11Z,13E-eicosatrienoiate

MetaCyc CPD-25998; ChEBI 144787

Formed in:
- O2 + 8,11,14-Icosatrienoate => (15S)-hydroperoxy-(8Z,11Z,13E)-eicosatrienoate (rxn55071)
- H2O + 15(S)-HETrE => 2 GSH + (15S)-hydroperoxy-(8Z,11Z,13E)-eicosatrienoate (rxn60093)